Organism: Methylocella silvestris (strain DSM 15510 / CIP 108128 / LMG 27833 / NCIMB 13906 / BL2)

Sub-pathway: protoheme from protoporphyrin-IX
Step 1 of 1: Ferrochelatase, gene hemH (Msil_3692), UniProt B8EJ84, EC 4.98.1.1
  heme b + 2 H(+) = protoporphyrin IX + Fe(2+) [RHEA:22584]
  Location: Cytoplasm
  Function: Catalyzes the ferrous insertion into protoporphyrin IX.
  Evidence for the pathway: by sequence model

Pathway: protoheme biosynthesis (porphyrin-containing compound metabolism) in Methylocella silvestris (strain DSM 15510 / CIP 108128 / LMG 27833 / NCIMB 13906 / BL2).
